Causal activity model. Organism: Homo sapiens.

1. GTPase activator activity, enabled by FLCN [PMID 32612235]
   input: RRAGC [PMID 32612235]
   occurs in: lysosomal membrane [PMID 24081491]
   part of: positive regulation of TORC1 signaling [PMID 32612235]
   directly positively regulates (+) step 2 (RRAGC GDP binding) [PMID 32612235]
2. GDP binding, enabled by RRAGC [PMID 31601708, PMID 31601764]
   occurs in: lysosomal membrane [PMID 31601708]
   part of: positive regulation of TORC1 signaling (part of cellular response to nutrient levels) [PMID 31601708]
   directly positively regulates (+) step 5 (RRAGC enzyme-substrate adaptor activity) [PMID 31601708, PMID 31601764]; step 3 (RRAGC enzyme-substrate adaptor activity) [PMID 31601708, PMID 31601764]
3. enzyme-substrate adaptor activity, enabled by RRAGC [PMID 36608670]
   input: TFE3 [PMID 36608670]; MTOR [PMID 36608670]
   occurs in: lysosomal membrane [PMID 36608670]
   part of: positive regulation of TORC1 signaling [PMID 36608670]
   directly positively regulates (+) step 4 (MTOR protein serine/threonine kinase activity) [PMID 36608670]
4. protein serine/threonine kinase activity, enabled by MTOR [PMID 36608670]
   input: TFE3 [PMID 36608670]
   occurs in: lysosomal membrane [PMID 30956113]
   part of: positive regulation of ubiquitin-dependent protein catabolic process (part of TORC1 signaling) [PMID 36608670]
   provides input for step 10 (BTRC ubiquitin-like ligase-substrate adaptor activity) [PMID 36608670]
5. enzyme-substrate adaptor activity, enabled by RRAGC [PMID 32612235]
   input: MTOR [PMID 32612235]; TFEB [PMID 32612235]
   occurs in: lysosomal membrane [PMID 31601708]
   part of: positive regulation of TORC1 signaling [PMID 32612235]
   directly positively regulates (+) step 6 (MTOR protein serine/threonine kinase activity) [PMID 32612235]
6. protein serine/threonine kinase activity, enabled by MTOR [PMID 32612235]
   input: TFEB [PMID 32612235]
   occurs in: lysosomal membrane [PMID 30956113]
   part of: negative regulation of protein localization to nucleus (part of TORC1 signaling (part of cellular response to nutrient levels)) [PMID 32612235]
   provides input for step 7 (YWHAZ protein sequestering activity) [PMID 32612235]
7. protein sequestering activity, enabled by YWHAZ [PMID 35662396]
   input: TFEB [PMID 35662396]
   occurs in: cytosol [PMID 35662396]
   part of: negative regulation of protein localization to nucleus [PMID 35662396]
   directly negatively regulates (-) step 8 (TFEB DNA-binding transcription factor activity) [PMID 35662396]
8. DNA-binding transcription factor activity, enabled by TFEB [PMID 35662396]
   occurs in: nucleus [PMID 35662396]
   part of: lysosome organization [PMID 35662396]
9. ubiquitin ligase complex scaffold activity, enabled by CUL1 [PMID 36608670]
   input: BTRC [PMID 36608670]; RBX1 [PMID 36608670]
   part of: SCF-dependent proteasomal ubiquitin-dependent protein catabolic process [PMID 36608670]
   directly positively regulates (+) step 10 (BTRC ubiquitin-like ligase-substrate adaptor activity) [PMID 36608670]
10. ubiquitin-like ligase-substrate adaptor activity, enabled by BTRC [PMID 36608670]
   input: TFE3 [PMID 36608670]
   part of: SCF-dependent proteasomal ubiquitin-dependent protein catabolic process [PMID 36608670]
   provides input for step 11 (RBX1 ubiquitin protein ligase activity) [PMID 36608670]
11. ubiquitin protein ligase activity, enabled by RBX1 [PMID 36608670]
   input: TFE3 [PMID 36608670]
   part of: SCF-dependent proteasomal ubiquitin-dependent protein catabolic process [PMID 36608670]
   directly negatively regulates (-) step 12 (TFE3 DNA-binding transcription factor activity) [PMID 36608670]
12. DNA-binding transcription factor activity, enabled by TFE3 [PMID 24448649]
   occurs in: nucleus [PMID 24448649]
   part of: lysosome organization [PMID 24448649]

Gene products: BTRC, CUL1, FLCN, MTOR, RBX1, RRAGC, TFE3, TFEB, YWHAZ

Model: Non-canonical mTORC1 signaling leading to TFEB and TFE3 phosphorylation and inactivation (Human)